Lipofundin
Homo sapiens, Comparative Toxicogenomics Database, MeSH C008288

Lipofundin results in decreased expression of protein:
- SELL (PMID 26162596)

Interactions in context:
- Lipofundin inhibits the reaction [Lipopolysaccharides results in increased expression of IL1B mRNA] (PMID 16804125)
- Lipofundin inhibits the reaction [Lipopolysaccharides results in increased expression of IL1B protein] (PMID 16804125)

Effects on cell and tissue processes:
- Lipofundin results in increased positive regulation of leukocyte cell-cell adhesion, in Blood (PMID 26162596)
- Lipofundin results in increased positive regulation of neutrophil degranulation, in Blood (PMID 26162596)
- Lipofundin inhibits the reaction [Tetradecanoylphorbol Acetate results in increased positive regulation of reactive oxygen species biosynthetic process], in Blood (PMID 26162596)
- Lipofundin inhibits the reaction [Zymosan results in increased positive regulation of reactive oxygen species biosynthetic process], in Blood (PMID 26162596)
